Pathway figure: Major interconnected signaling pathways that regulate EMT
Paper: The Regulatory Role of MicroRNAs in EMT and Cancer. Apostolos Zaravinos. J Oncol. 2015;2015:865816. PMC4389820, Figure 1
Automatic matches of the figure's words to Homo sapiens gene names (unchecked): SMO, ILK, RHOA, TRAF6, CTNNB1, CDH2, CDH1

Caption: Major interconnected signaling pathways that regulate EMT. The Smad pathway for TGF-β signaling acts through the formation of a complex between Smad 2/3 and Smad 4. The complex then moves to the nucleus and stimulates the transcription of target genes. Sharp arrows denote activation/upregulation and blunt arrows denote inhibition/downregulation. Fz: frizzled receptors; Gli: glioma-associated oncogene family of transcription factors; GSK-3b: glycogen synthase kinase; Hh: hedgehog; PI3K: phosphatidylinositol-3-kinase; ILK: integrin-linked kinase; LRP: low-density lipoprotein receptor-related protein; p38 MAPK: mitogen-activated protein kinase; Ptc: patched receptor for Hh signaling; SMO: smoothened; TGF-β: transforming growth factor β; uPAR: urokinase plasminogen activator receptor.
